N-glutamylanilide (cpd34653) in ModelSEED biochemistry

formula C11H14N2O3, charge 0, mass 222.243; SMILES [NH3+][C@@H](CCC(=O)Nc1ccccc1)C(=O)[O-]; InChIKey VMNRUJGOLBSEPK-VIFPVBQESA-N

Synonyms: (2S)-2-azaniumyl-5-anilino-5-oxopentanoate; N5-phenyl-L-glutamine; N(5)-phenyl-L-glutamine; gamma-glutamylanilide

MetaCyc CPD-15475; ChEBI 78375

Formed in:
- ATP + L-Glutamate + Aniline <=> ADP + Phosphate + N-glutamylanilide (rxn44195, EC 6.3.1.18)
Consumed in:
- NADH + O2 + H+ + N-glutamylanilide => NAD + N-glutamylanilide diol (rxn43699)
- H2O + N-glutamylanilide <=> L-Glutamate + H+ + Aniline (rxn45054)